Compound: Cucurbitacin
KEGG compound C01901

## Classification
- Phytochemical compounds > Terpenoids > Triterpenoids (C30) > Cucurbitanes

## Comment
- Generic compound in reaction hierarchy

## Cross-references
- PubChem: 5011
- NIKKAJI: J8.336D J8.359C
